Curated chemical-gene interactions, Comparative Toxicogenomics Database
Organism: Acanthochitona crinita

The compound results in increased activity of protein:
- RXR (PMID 30639747)

Interactions in context:
- the compound results in increased activity of [RAR protein binds to RXR protein] (PMID 30639747)

Effects on cell and tissue processes:
- [the compound results in increased activity of [RAR protein binds to RXR protein]] which results in increased negative regulation of DNA-templated transcription, in COS Cells (PMID 30639747)
- [the compound results in increased activity of RXR protein] which results in increased positive regulation of DNA-templated transcription, in COS Cells (PMID 30639747)

Compound: Tretinoin (MeSH D014212)
